Organism: Clostridium botulinum (strain Hall / ATCC 3502 / NCTC 13319 / Type A)

Sub-pathway: glycine from L-serine
Step 1 of 1: Serine hydroxymethyltransferase, gene glyA (CBO2595), UniProt A5I526, EC 2.1.2.1
  (6R)-5,10-methylene-5,6,7,8-tetrahydrofolate + glycine + H2O = (6S)-5,6,7,8-tetrahydrofolate + L-serine [RHEA:15481]
  Cofactors: pyridoxal 5'-phosphate
  Location: Cytoplasm
  Evidence for the pathway: by sequence model

Pathway: glycine biosynthesis (amino-acid biosynthesis) in Clostridium botulinum (strain Hall / ATCC 3502 / NCTC 13319 / Type A).
